Miox (MGI:MGI:1891725)
GO-CAM causal activity model. Organism: Mus musculus.

Annotated activities:
- Miox has alcohol dehydrogenase (NADP+) activity [direct assay: PMID 10944187]
- Miox has oxidoreductase activity [author statement supported by traceable reference: PMID 10944187]
Other statements:
- Miox (located in cytoplasm) [direct assay: PMID 10944187]